TNFSF13B: pathway-derived functional interactions
Reactome functional interaction network. Organism: Homo sapiens.

- TNFSF13B is acted on by [catalysis] ADRM1, PSMA1, PSMA2, PSMA3, PSMA4, PSMA5, PSMA6, PSMA7, PSMB1, PSMB2, PSMB3, PSMB4, PSMB5, PSMB6, PSMB7, PSMC1, PSMC2, PSMC3, PSMC4, PSMC5, PSMC6, PSMD1, PSMD11, PSMD12, PSMD13, PSMD14, PSMD2, PSMD3, PSMD6, PSMD7, PSMD8, SEM1.
- TNFSF13B is acted on by [expression control] EP300.
- TNFSF13B is functionally linked, without direction, to [same complex, same reaction, shared input] BIRC2, BIRC3, MAP3K14, TRAF2, TRAF3.
- TNFSF13B is functionally linked, without direction, to [same complex, shared input] TNFRSF13B, TNFRSF13C, TNFRSF17, TRAF6.